ASIC1 (Homo sapiens): relations recorded in PhosphoSitePlus

ASIC1 has its phosphorylation controlled by PRKACA [PMID 12578970].